Organism: Mus musculus

Ligands in cell-cell communication lists:
- Hsp90ab1 (Heat shock protein HSP 90-beta): listed by Ding 2016
- Hspd1 (60 kDa heat shock protein, mitochondrial): listed by Ding 2016

Receptor: Mapk6
Protein name: Mitogen-activated protein kinase 6